Drug: Hyaluronic acid (BAN)
KEGG drug D08043
Also called: Captique (TN); Monovisc (TN)

[Properties]
- Formula: (C14H21NO12)n

[Efficacy]
- Antirheumatic, Cicatrizant, Joint function improving agent

[Classification]
- Anatomical Therapeutic Chemical (ATC) classification > D DERMATOLOGICALS > D03 PREPARATIONS FOR TREATMENT OF WOUNDS AND ULCERS > D03A CICATRIZANTS > D03AX Other cicatrizants > D03AX05 Hyaluronic acid
- Anatomical Therapeutic Chemical (ATC) classification > M MUSCULO-SKELETAL SYSTEM > M09 OTHER DRUGS FOR DISORDERS OF THE MUSCULO-SKELETAL SYSTEM > M09A OTHER DRUGS FOR DISORDERS OF THE MUSCULO-SKELETAL SYSTEM > M09AX Other drugs for disorders of the musculo-skeletal system > M09AX01 Hyaluronic acid
- Anatomical Therapeutic Chemical (ATC) classification > R RESPIRATORY SYSTEM > R01 NASAL PREPARATIONS > R01A DECONGESTANTS AND OTHER NASAL PREPARATIONS FOR TOPICAL USE > R01AX Other nasal preparations > R01AX09 Hyaluronic acid
- Anatomical Therapeutic Chemical (ATC) classification > S SENSORY ORGANS > S01 OPHTHALMOLOGICALS > S01K SURGICAL AIDS > S01KA Viscoelastic substances > S01KA01 Hyaluronic acid
- USP drug classification > Analgesics > Nonsteroidal Anti-inflammatory Drugs > Hyaluronate
- Risk category of Japanese OTC drugs > Third-class OTC drugs > Inorganic and organic chemicals > Hyaluronic acid

[Comment]
- Dermatological, Wound healing
- Same as: C00518
- ATC code: D03AX05 M09AX01 R01AX09 S01KA01
- Chemical structure group: DG00380
- Product (DG00380): D03354<JP>

[Cross-references]
- CAS: 9004-61-9
- PubChem: 96024736
- ChEBI: 16336
- J-GLOBAL: J209.196H
